# ENG
Organism: Homo sapiens

Complexes listed under this subunit:
- ENG, GDF2 [PDB; PDB:5hzw]
- Endoglin homodimer complex: ENG [CORUM; PMID 15806144]